A drug

Properties
* Formula: C33H25F3O4
* Exact mass: 542.1705
* Mol weight: 542.54

Efficacy
* Anticoagulant, Rodenticide

Targets
* VKORC1

Pathways of the targets
* Ubiquinone and other terpenoid-quinone biosynthesis (hsa00130)

Name of this drug: Flocoumafen (JAN)
KEGG drug D07134

Classification
* Target-based classification of drugs > Enzymes > Oxidoreductases (EC1) > Vitamin-K-epoxide reductase > VKORC1

Comment
* Coumarin derivative
* Same as: C18696

Cross-references
* CAS: 90035-08-8
* PubChem: 51091473
* ChEBI: 81894
* LigandBox: D07134
* NIKKAJI: J248.024G
